Candidate Homo sapiens genes, from OCR of the figure and alias matching: SRSF1, LDHB, STIP1, PABPC1, GSK3B, LDHA, CRMP1, HIF1A, CCT7, HSPA4, CCT5, TP53, CCT4, CCT6A, TCP1, CCT3, CCT2, HSP90AA1, TSC1, CCT8

Caption: mTOR signaling pathway genes interacting with MAR ASD genes. The edges of the network are colored according to the type of interaction that had the highest confidence score. There were five dominant types of interactions: automated textmining (colored green), annotated database (colored cyan), experimentally determined (colored pink), homology (colored blue), and coexpression (colored black). mTOR signaling genes colored cyan, MAR ASD genes colored pink.
Paper: Abnormal mTOR Activity in Pediatric Autoimmune Neuropsychiatric and MIA-Associated Autism Spectrum Disorders. Ekaterina A. Trifonova, et al. Int J Mol Sci. 2022 Jan;23(2):967. PMC8781199, F2
Pathway figure: Abnormal mTOR Activity in Pediatric Autoimmune Neuropsychiatric and MIA-Associated Autism Spectrum Disorders
